EC 2.1.1.338: desmethylxanthohumol 6'-O-methyltransferase (BRENDA)
Synonyms: OMT1, S-adenosyl-L-methionine-dependent O-methyltransferase
KEGG pathways: Flavonoid biosynthesis
MetaCyc pathways: xanthohumol biosynthesis

Protein in Humulus lupulus: OMT1 (B0ZB55) [Nagel 2008]
Substrates and products in Humulus lupulus: S-adenosyl-L-methionine + caffeic acid -> S-adenosyl-L-homocysteine + ? (product: 7% of the activity with desmethylxanthohumol) [Nagel 2008]; S-adenosyl-L-methionine + desmethylxanthohumol -> S-adenosyl-L-homocysteine + xanthohumol [Nagel 2008]; S-adenosyl-L-methionine + xanthogalenol -> S-adenosyl-L-homocysteine + ? (445% of the activity with desmethylxanthohumol) [Nagel 2008]
Metals and ions in Humulus lupulus: bivalent cations (Mg2+, Fe2+, Zn2+, Cu2+, Ca2+, and Co2+) are not required for activity [Nagel 2008]
Inhibitors (-) in Humulus lupulus: desmethylxanthohumol (competitive with respect to xanthohumol) [Nagel 2008]; S-adenosyl-L-homocysteine [Nagel 2008]
Ki in Humulus lupulus: 0.002 mM for desmethylxanthohumol (pH 7.5, 30°C) [Nagel 2008]; 0.098 mM for S-adenosyl-L-homocysteine (pH 7.5, 30°C) [Nagel 2008]
KM in Humulus lupulus: 0.018 mM for desmethylxanthohumol (pH 7.5, 30°C) [Nagel 2008]; 0.286 mM for S-adenosyl-L-methionine (pH 7.5, 30°C) [Nagel 2008]
Function in Humulus lupulus: physiological function (OMT1 performs the final reaction in xanthohumol biosynthesis by methylating desmethylxanthohumol to form xanthohumol) [Nagel 2008]
Subunits in Humulus lupulus: dimer (2 * 39265, calculated) [Nagel 2008]
Molecular weight in Humulus lupulus: 39265 Da [Nagel 2008]; 76000 Da (gel filtration) [Nagel 2008]
pH optimum in Humulus lupulus: 9 [Nagel 2008]
Temperature optimum in Humulus lupulus: 30-37 °C [Nagel 2008]
Names used in Humulus lupulus: OMT1 [Nagel 2008]; S-adenosyl-L-methionine-dependent O-methyltransferase [Nagel 2008]

References:
[Nagel 2008] Nagel, J.; Culley, L.; Lu, Y.; Liu, E.; Matthews, P.; Stevens, J.; Page, J. EST analysis of hop glandular trichomes identifies an O-methyltransferase that catalyzes the biosynthesis of xanthohumol (2008), Plant Cell, 20, 186-200.